Organism: Neurospora crassa (strain ATCC 24698 / 74-OR23-1A / CBS 708.71 / DSM 1257 / FGSC 987)

Member: Pyruvate decarboxylase, gene cfp, UniProt P33287, EC 4.1.1.1
  a 2-oxocarboxylate + H(+) = an aldehyde + CO2 [RHEA:11628]
  Cofactors: a metal cation, thiamine diphosphate
  Location: Cytoplasm

Pathway: pyruvate metabolism (carbohydrate metabolism) in Neurospora crassa (strain ATCC 24698 / 74-OR23-1A / CBS 708.71 / DSM 1257 / FGSC 987).
